MNXR131122: 1-acylglycerophosphocholine O-acyltransferase

Reaction: (5Z,8Z,11Z,14Z)-eicosatetraenoyl-CoA (MNXM1104493) + 1-Palmitoylglycerophosphocholine (MNXM1107743) = 1-hexadecanoyl-2-eicosanoyl-sn-glycero-3-phosphocholine (MNXM69326) + CoA (MNXM727276)
Not balanced or not checked.
EC numbers: 2.3.1.23 (1-acylglycerophosphocholine O-acyltransferase)

The same reaction in each source database:
- SABIO-RK 12160: Arachidonyl-CoA + Palmitoyllysophosphatidylcholine = Coenzyme A + 1-Palmitoyl-2-arachidonyl-sn-glycero-3-phosphocholine
